MNXR161837: Phospholipid: diacylglycerol acyltransferase (18:1(9Z)/16:0/16:1(9Z))

Reaction: 1-16:0-2-lysophosphatidylcholine + Triacylglycerol (18:1(9Z)/16:0/16:1(9Z)) = Phosphatidylcholine(16:0/16:1(9Z)) + 1,2-Diacyl-sn-glycerol (1-(9Z)-octadecenoyl,2-hexadecanoyl, 18:1(9Z)/16:0)
Not balanced or not checked.
Compounds:
- 1-16:0-2-lysophosphatidylcholine (MNXM1091649; biggM:1agpc160)
- Triacylglycerol (18:1(9Z)/16:0/16:1(9Z)) (MNXM1094215; biggM:tag1819Z1601619Z)
- Phosphatidylcholine(16:0/16:1(9Z)) (MNXM1093719; biggM:pc1601619Z)
- 1,2-Diacyl-sn-glycerol (1-(9Z)-octadecenoyl,2-hexadecanoyl, 18:1(9Z)/16:0) (MNXM146745; biggM:12dgr1819Z160)

The same reaction in each source database:
- BiGG PLDAGAT_OLE_PALM_HDE_PC_2_c (Phospholipid: diacylglycerol acyltransferase (18:1(9Z)/16:0/16:1(9Z))): 1-16:0-2-lysophosphatidylcholine + Triacylglycerol (18:1(9Z)/16:0/16:1(9Z)) = 1,2-Diacyl-sn-glycerol (1-(9Z)-octadecenoyl,2-hexadecanoyl, 18:1(9Z)/16:0) + Phosphatidylcholine(16:0/16:1(9Z))
